(R)-3-(Indol-3-yl)lactoyl-CoA
KEGG compound C22206
Also called: (R)-3-Indolelactyl-CoA

## Properties
- Formula: C32H45N8O18P3S
- Exact mass: 954.1785
- Mol weight: 954.73

## Reactions
- (R)-3-(Indol-3-yl)lactoyl-CoA <=> 3-(Indol-3-yl)acryloyl-CoA + H2O (R12489, EC 4.2.1.175)
- 3-(Indol-3-yl)acryloyl-CoA + (R)-(Indol-3-yl)lactate <=> 3-Indoleacrylate + (R)-3-(Indol-3-yl)lactoyl-CoA (R12493, EC 2.8.3.17)

## Cross-references
- PubChem: 405226397
